Duox1 (MGI:MGI:2139422)
Organism: Mus musculus
Type: Gene Ontology causal activity model

Annotated activities:
- Duox1 acts causally upstream of or within reactive oxygen species metabolic process [genetic interaction: PMID 20233719]
- Duox1 has protein binding; input Duoxa1 [physical interaction: PMID 20233719]
Other statements:
- Duox1 (located in plasma membrane) [direct assay: PMID 20233719]